Published model iMP429_fixed: Tetrahydrobiopterin
Organism: an organism that the file does not name
1 reaction and 1 gene.
The model file names no subsystems; reactions are grouped by the subsystem or pathway that their identifiers have in BiGG, VMH, KEGG or MetaCyc, so a group may be only a fragment of its pathway.

1. 6 pyruvoyltetrahydropterin synthase (PTHPS), EC 4.2.3.12
   2-Amino-4-hydroxy-6-(erythro-1,2,3-trihydroxypropyl)dihydropteridine triphosphate → 6-pyruvoyl-5,6,7,8-tetrahydropterin + Inorganic triphosphate  (cytosol)
   Genes: stu0826